oxopyrrolidines biosynthetic gene cluster (FunBGCs FBGC00279)

Organism: Penicillium oxalicum 114-2
Core enzymes: PKS-NRPS

Genes, in cluster order
- opdF (PDE_01230; EPS26294.1; 424 aa, -): major facilitator superfamily transporter OpdF
- opdR (PDE_01231; EPS26295.1; 810 aa, +): transcription factor OpdR
- opdI (PDE_01232; EPS26296.1; 101 aa, +): hypothetical protein OpdI
- opdD (PDE_01233; EPS26297.1; 575 aa, -): FAD-dependent monooxygenase OpdD
- opdJ (PDE_01234; EPS26298.1; 861 aa, +): transcription factor OpdJ
- opdA (PDE_01235; EPS26299.1; 3994 aa, -): polyketide synthase-nonribosomal peptide synthetase OpdA
- opdE (PDE_01236; EPS26300.1; 475 aa, +): cytochrome P450 monooxygenase OpdE
- opdB (PDE_01237; EPS26301.1; 497 aa, -): cytochrome P450 monooxygenase OpdB
- opdC (PDE_01238; EPS26302.1; 367 aa, +): trans-acting enoylreductase OpdC
- opdK (PDE_01239; EPS26303.1; 443 aa, -): major facilitator superfamily transporter OpdK
- opdL (PDE_01240; EPS26304.1; 566 aa, +): transcription factor OpdL
- opdM (PDE_01241; EPS26305.1; 560 aa, +): major facilitator superfamily transporter OpdM
- opdN (PDE_01242; EPS26306.1; 311 aa, -): short-chain dehydrogenase/reductase OpdN
- opdO (PDE_01243; EPS26307.1; 202 aa, +): hypothetical protein OpdO

References: PMID 36005526, doi:10.3390/md20080523